iEC1372_W3110: Transport, Inner Membrane (part 1 of 2)
Organism: Escherichia coli str. K-12 substr. W3110
335 reactions and 247 genes.
The model file names no subsystems; reactions are grouped by the subsystem or pathway that their identifiers have in BiGG, VMH, KEGG or MetaCyc, so a group may be only a fragment of its pathway.

1. 1,2 diacylglycerol transport via flipping (periplasm to cytoplasm, n-C12:0)
   1,2-Diacyl-sn-glycerol (didodecanoyl, n-C12:0) [periplasm] -> 1,2-Diacyl-sn-glycerol (didodecanoyl, n-C12:0) [cytosol]

2. 1,2 diacylglycerol transport via flipping (periplasm to cytoplasm, n-C14:0)
   1,2-Diacyl-sn-glycerol (ditetradecanoyl, n-C14:0) [periplasm] -> 1,2-Diacyl-sn-glycerol (ditetradecanoyl, n-C14:0) [cytosol]

3. 1,2 diacylglycerol transport via flipping (periplasm to cytoplasm, n-C14:1)
   1,2-Diacyl-sn-glycerol (ditetradec-7-enoyl, n-C14:1) [periplasm] -> 1,2-Diacyl-sn-glycerol (ditetradec-7-enoyl, n-C14:1) [cytosol]

4. 1,2 diacylglycerol transport via flipping (periplasm to cytoplasm, n-C16:0)
   1,2-Diacyl-sn-glycerol (dihexadecanoyl, n-C16:0) [periplasm] -> 1,2-Diacyl-sn-glycerol (dihexadecanoyl, n-C16:0) [cytosol]

5. 1,2 diacylglycerol transport via flipping (periplasm to cytoplasm, n-C16:1)
   1,2-Diacyl-sn-glycerol (dihexadec-9-enoyl, n-C16:1) [periplasm] -> 1,2-Diacyl-sn-glycerol (dihexadec-9-enoyl, n-C16:1) [cytosol]

6. 1,2 diacylglycerol transport via flipping (periplasm to cytoplasm, n-C18:0)
   1,2-Diacyl-sn-glycerol (dioctadecanoyl, n-C18:0) [periplasm] -> 1,2-Diacyl-sn-glycerol (dioctadecanoyl, n-C18:0) [cytosol]

7. 1,2 diacylglycerol transport via flipping (periplasm to cytoplasm, n-C18:1)
   1,2-Diacyl-sn-glycerol (dioctadec-11-enoyl, n-C18:1) [periplasm] -> 1,2-Diacyl-sn-glycerol (dioctadec-11-enoyl, n-C18:1) [cytosol]

8. (R)-Propane-1,2-diol facilitated transport (periplasm)
   (R)-Propane-1,2-diol [periplasm] <-> (R)-Propane-1,2-diol [cytosol]

9. (S)-Propane-1,2-diol facilitated transport (periplasm)
   (S)-Propane-1,2-diol [periplasm] <-> (S)-Propane-1,2-diol [cytosol]

10. 2,3-diaminopropionate transport in via proton symport
   2,3-diaminopropionate [periplasm] + H+ [periplasm] -> 2,3-diaminopropionate [cytosol] + H+ [cytosol]

11. 1,4-alpha-D-glucan transport via ABC system (periplasm)
   1,4-alpha-D-glucan [periplasm] + ATP [cytosol] + H2O [cytosol] -> 1,4-alpha-D-glucan [cytosol] + ADP [cytosol] + H+ [cytosol] + Phosphate [cytosol]
   Genes: malE and malF and malG and Y7U_RS20975

12. 2-Acyl-sn-glycero-3-phosphatidate (n-C12:0) transporter via facilitated diffusion (periplasm)
   2-dodecanoyl-sn-glycerol 3-phosphate [periplasm] -> 2-dodecanoyl-sn-glycerol 3-phosphate [cytosol]
   Genes: Y7U_RS14735

13. 2-Acyl-sn-glycero-3-phosphatidate (n-C14:0) transporter via facilitated diffusion (periplasm)
   2-tetradecanoyl-sn-glycerol 3-phosphate [periplasm] -> 2-tetradecanoyl-sn-glycerol 3-phosphate [cytosol]
   Genes: Y7U_RS14735

14. 2-Acyl-sn-glycero-3-phosphatidate (n-C14:1) transporter via facilitated diffusion (periplasm)
   2-tetradec-7-enoyl-sn-glycerol 3-phosphate [periplasm] -> 2-tetradec-7-enoyl-sn-glycerol 3-phosphate [cytosol]
   Genes: Y7U_RS14735

15. 2-Acyl-sn-glycero-3-phosphatidate (n-C16:0) transporter via facilitated diffusion (periplasm)
   2-hexadecanoyl-sn-glycerol 3-phosphate [periplasm] -> 2-hexadecanoyl-sn-glycerol 3-phosphate [cytosol]
   Genes: Y7U_RS14735

16. 2-Acyl-sn-glycero-3-phosphatidate (n-C16:1) transporter via facilitated diffusion (periplasm)
   2-hexadec-9-enoyl-sn-glycerol 3-phosphate [periplasm] -> 2-hexadec-9-enoyl-sn-glycerol 3-phosphate [cytosol]
   Genes: Y7U_RS14735

17. 2-Acyl-sn-glycero-3-phosphatidate (n-C18:0) transporter via facilitated diffusion (periplasm)
   2-octadecanoyl-sn-glycerol 3-phosphate [periplasm] -> 2-octadecanoyl-sn-glycerol 3-phosphate [cytosol]
   Genes: Y7U_RS14735

18. 2-Acyl-sn-glycero-3-phosphatidate (n-C18:1) transporter via facilitated diffusion (periplasm)
   2-octadec-11-enoyl-sn-glycerol 3-phosphate [periplasm] -> 2-octadec-11-enoyl-sn-glycerol 3-phosphate [cytosol]
   Genes: Y7U_RS14735

19. 2-Acyl-sn-glycero-3-phosphoethanolamine (n-C12:0) transporter via facilitated diffusion (periplasm)
   2-Acyl-sn-glycero-3-phosphoethanolamine (n-C12:0) [periplasm] -> 2-Acyl-sn-glycero-3-phosphoethanolamine (n-C12:0) [cytosol]
   Genes: Y7U_RS14735

20. 2-Acyl-sn-glycero-3-phosphoethanolamine (n-C14:0) transporter via facilitated diffusion (periplasm)
   2-Acyl-sn-glycero-3-phosphoethanolamine (n-C14:0) [periplasm] -> 2-Acyl-sn-glycero-3-phosphoethanolamine (n-C14:0) [cytosol]
   Genes: Y7U_RS14735

21. 2-Acyl-sn-glycero-3-phosphoethanolamine (n-C14:1) transporter via facilitated diffusion (periplasm)
   2-Acyl-sn-glycero-3-phosphoethanolamine (n-C14:1) [periplasm] -> 2-Acyl-sn-glycero-3-phosphoethanolamine (n-C14:1) [cytosol]
   Genes: Y7U_RS14735

22. 2-Acyl-sn-glycero-3-phosphoethanolamine (n-C16:0) transporter via facilitated diffusion (periplasm)
   2-Acyl-sn-glycero-3-phosphoethanolamine (n-C16:0) [periplasm] -> 2-Acyl-sn-glycero-3-phosphoethanolamine (n-C16:0) [cytosol]
   Genes: Y7U_RS14735

23. 2-Acyl-sn-glycero-3-phosphoethanolamine (n-C16:1) transporter via facilitated diffusion (periplasm)
   2-Acyl-sn-glycero-3-phosphoethanolamine (n-C16:1) [periplasm] -> 2-Acyl-sn-glycero-3-phosphoethanolamine (n-C16:1) [cytosol]
   Genes: Y7U_RS14735

24. 2-Acyl-sn-glycero-3-phosphoethanolamine (n-C18:0) transporter via facilitated diffusion (periplasm)
   2-Acyl-sn-glycero-3-phosphoethanolamine (n-C18:0) [periplasm] -> 2-Acyl-sn-glycero-3-phosphoethanolamine (n-C18:0) [cytosol]
   Genes: Y7U_RS14735

25. 3-hydroxypropionate transport via proton symport (periplasm)
   3-Hydroxypropanoate [cytosol] + H+ [cytosol] -> 3-Hydroxypropanoate [periplasm] + H+ [periplasm]

26. 5-Methylthio-D-ribose transport via proton symport (periplasm)
   5-Methylthio-D-ribose [cytosol] + H+ [cytosol] -> 5-Methylthio-D-ribose [periplasm] + H+ [periplasm]

27. Acetaldehyde reversible transport (periplasm)
   Acetaldehyde [periplasm] <-> Acetaldehyde [cytosol]
   Genes: none (spontaneous)

28. Acetoacetate transport via proton symport  (periplasm)
   Acetoacetate [periplasm] + H+ [periplasm] <-> Acetoacetate [cytosol] + H+ [cytosol]
   Genes: Y7U_RS11640

29. 5-Dehydro-D-gluconate transport via proton symport, reversible (periplasm)
   5-Dehydro-D-gluconate [periplasm] + H+ [periplasm] <-> 5-Dehydro-D-gluconate [cytosol] + H+ [cytosol]
   Genes: Y7U_RS22170

30. N-Acetyl-D-glucosamine transport via PEP:Pyr PTS  (periplasm)
   N-Acetyl-D-glucosamine [periplasm] + Phosphoenolpyruvate [cytosol] -> N-Acetyl-D-glucosamine 6-phosphate [cytosol] + Pyruvate [cytosol]
   Genes: (Y7U_RS12650 and Y7U_RS05745 and Y7U_RS12640 and Y7U_RS12645) or (Y7U_RS03510 and Y7U_RS12640 and Y7U_RS12645)

31. Pyruvate reversible transport via proton symport (periplasm)
   H+ [periplasm] + Pyruvate [periplasm] <-> H+ [cytosol] + Pyruvate [cytosol]

32. N-acetyl-D-mannosamine transport via PTS  (periplasm)
   N-Acetyl-D-mannosamine [periplasm] + Phosphoenolpyruvate [cytosol] -> N-Acetyl-D-mannosamine 6-phosphate [cytosol] + Pyruvate [cytosol]
   Genes: Y7U_RS09525 and Y7U_RS09530 and Y7U_RS09535 and Y7U_RS12640 and Y7U_RS12645

33. Acetate reversible transport via proton symport (periplasm)
   Acetate [periplasm] + H+ [periplasm] <-> Acetate [cytosol] + H+ [cytosol]

34. L-alanine transport in via proton symport (periplasm)
   L-Alanine [periplasm] + H+ [periplasm] <-> L-Alanine [cytosol] + H+ [cytosol]

35. Na+/Acetate symport (periplasm)
   Acetate [periplasm] + Sodium [periplasm] -> Acetate [cytosol] + Sodium [cytosol]
   Genes: actP

36. O-Acetyl-L-serine export via facilitated transport
   O-Acetyl-L-serine [cytosol] -> O-Acetyl-L-serine [periplasm]
   Genes: Y7U_RS13455 or Y7U_RS08050

37. N-acetylneuraminate proton symport (periplasm)
   N-Acetylneuraminate [periplasm] + H+ [periplasm] -> N-Acetylneuraminate [cytosol] + H+ [cytosol]
   Genes: Y7U_RS16700

38. N-acetylmuramate transport via PEP:Pyr PTS (periplasm)
   N-Acetylmuramate [periplasm] + Phosphoenolpyruvate [cytosol] -> N-acetylmuramate 6-phosphate [cytosol] + Pyruvate [cytosol]
   Genes: Y7U_RS12650 and murP and Y7U_RS12640 and Y7U_RS12645

39. 2-oxoglutarate reversible transport via symport (periplasm)
   2-Oxoglutarate [periplasm] + H+ [periplasm] <-> 2-Oxoglutarate [cytosol] + H+ [cytosol]
   Genes: Y7U_RS13505

40. D-alanyl-D-alanine (DalaDala) transport via ABC system (periplasm)
   D-Alanyl-D-alanine [periplasm] + ATP [cytosol] + H2O [cytosol] -> ADP [cytosol] + D-Alanyl-D-alanine [cytosol] + H+ [cytosol] + Phosphate [cytosol]
   Genes: (Y7U_RS07810 and Y7U_RS07805 and Y7U_RS07800 and Y7U_RS07795 and Y7U_RS07790) or (Y7U_RS19430 and Y7U_RS19440 and Y7U_RS19445 and dppD and dppF)

41. Adenine transport via proton symport (reversible) (periplasm)
   Adenine [periplasm] + H+ [periplasm] <-> Adenine [cytosol] + H+ [cytosol]
   Genes: Y7U_RS18845 or Y7U_RS18480

42. L-alanine transport via ABC system (periplasm)
   L-Alanine [periplasm] + ATP [cytosol] + H2O [cytosol] -> ADP [cytosol] + L-Alanine [cytosol] + H+ [cytosol] + Phosphate [cytosol]
   Genes: livF and livG and Y7U_RS19920 and Y7U_RS19900 and livM

43. L-alanine transport in via proton symport (periplasm)
   L-Alanine [periplasm] + H+ [periplasm] -> L-Alanine [cytosol] + H+ [cytosol]
   Genes: Y7U_RS21895

44. L-alanine transport in via sodium symport (periplasm)
   L-Alanine [periplasm] + Sodium [periplasm] -> L-Alanine [cytosol] + Sodium [cytosol]
   Genes: Y7U_RS00040

45. Adenosine transport in via proton symport (periplasm)
   Adenosine [periplasm] + H+ [periplasm] <-> Adenosine [cytosol] + H+ [cytosol]
   Genes: Y7U_RS12590

46. Adenosine transport in via proton symport (periplasm)
   Adenosine [periplasm] + H+ [periplasm] -> Adenosine [cytosol] + H+ [cytosol]
   Genes: Y7U_RS15380 or Y7U_RS12520

47. Adenosylcobalamin transport via ABC system (periplasm)
   Adenosylcobalamin [periplasm] + ATP [cytosol] + H2O [cytosol] -> Adenosylcobalamin [cytosol] + ADP [cytosol] + H+ [cytosol] + Phosphate [cytosol]
   Genes: Y7U_RS08970 and Y7U_RS08960 and Y7U_RS00805

48. Allantoin transport in via proton symport (periplasm)
   Allantoin [periplasm] + H+ [periplasm] <-> Allantoin [cytosol] + H+ [cytosol]
   Genes: Y7U_RS02615

49. D-allose transport via ABC system (periplasm)
   D-Allose [periplasm] + ATP [cytosol] + H2O [cytosol] -> ADP [cytosol] + D-Allose [cytosol] + H+ [cytosol] + Phosphate [cytosol]
   Genes: Y7U_RS21260 and Y7U_RS21265 and Y7U_RS21255

50. L-aspartate transport in via proton symport (periplasm)
   L-Aspartate [periplasm] + H+ [periplasm] <-> L-Aspartate [cytosol] + H+ [cytosol]

51. L-asparagine transport via ABC system (periplasm)
   L-Asparagine [periplasm] + ATP [cytosol] + H2O [cytosol] -> ADP [cytosol] + L-Asparagine [cytosol] + H+ [cytosol] + Phosphate [cytosol]

52. L-asparagine reversible transport via proton symport (periplasm)
   L-Asparagine [periplasm] + H+ [periplasm] <-> L-Asparagine [cytosol] + H+ [cytosol]
   Genes: Y7U_RS07645

53. Biotin transport via proton symport (periplasm)
   Biotin [periplasm] + H+ [periplasm] -> Biotin [cytosol] + H+ [cytosol]

54. Butyrate transport via proton symport, reversible (periplasm)
   Butyrate (n-C4:0) [periplasm] + H+ [periplasm] <-> Butyrate (n-C4:0) [cytosol] + H+ [cytosol]
   Genes: Y7U_RS11640

55. Arbutin transport via PEP:Pyr PTS (periplasm)
   Arbutin [periplasm] + Phosphoenolpyruvate [cytosol] -> Arbutin 6-phosphate [cytosol] + Pyruvate [cytosol]
   Genes: (Y7U_RS18440 and Y7U_RS12640 and Y7U_RS12645) or (Y7U_RS14110 and Y7U_RS12640 and Y7U_RS12645)

56. Beta-alanine transport in via proton symport (periplasm)
   Beta-Alanine [periplasm] + H+ [periplasm] -> Beta-Alanine [cytosol] + H+ [cytosol]
   Genes: Y7U_RS21895

57. Cobinamide transport via ABC system (uptake, periplasm), EC 3.6.3.33
   ATP [cytosol] + Cobinamide [periplasm] + H2O [cytosol] -> ADP [cytosol] + Cobinamide [cytosol] + H+ [cytosol] + Phosphate [cytosol]
   Genes: Y7U_RS08970 and Y7U_RS08960 and Y7U_RS00805

58. Cob(1)alamin transport via ABC system (periplasm), EC 3.6.3.33
   ATP [cytosol] + Cob(I)alamin [periplasm] + H2O [cytosol] -> ADP [cytosol] + Cob(I)alamin [cytosol] + H+ [cytosol] + Phosphate [cytosol]
   Genes: Y7U_RS08970 and Y7U_RS08960 and Y7U_RS00805

59. Arsenite efflux via ATP hydrolysis (periplasm), EC 3.6.3.16
   Arsenite [cytosol] + ATP [cytosol] + H2O [cytosol] -> ADP [cytosol] + Arsenite [periplasm] + H+ [cytosol] + Phosphate [cytosol]
   Genes: Y7U_RS19670

60. L-asparate transport via proton symport (3 H) (periplasm)
   L-Aspartate [periplasm] + 3 H+ [periplasm] -> L-Aspartate [cytosol] + 3 H+ [cytosol]
   Genes: Y7U_RS21530 or Y7U_RS21445

61. L-aspartate transport via ABC system (periplasm), EC 3.6.3.21
   L-Aspartate [periplasm] + ATP [cytosol] + H2O [cytosol] -> ADP [cytosol] + L-Aspartate [cytosol] + H+ [cytosol] + Phosphate [cytosol]
   Genes: Y7U_RS03410 and Y7U_RS03405 and Y7U_RS03400 and artP

62. Aspartate transport via proton symport (2 H) (periplasm)
   L-Aspartate [periplasm] + 2 H+ [periplasm] -> L-Aspartate [cytosol] + 2 H+ [cytosol]
   Genes: Y7U_RS19525

63. L-aspartate transport in via proton symport (periplasm)
   L-Aspartate [periplasm] + H+ [periplasm] -> L-Aspartate [cytosol] + H+ [cytosol]
   Genes: Y7U_RS21195

64. Aerobactin transport via ABC system (periplasm)
   Aerobactin [periplasm] + ATP [cytosol] + H2O [cytosol] -> ADP [cytosol] + Aerobactin [cytosol] + H+ [cytosol] + Phosphate [cytosol]
   Genes: Y7U_RS00780 and Y7U_RS00770 and Y7U_RS00775

65. Butanesulfonate transport via ABC system (periplasm)
   ATP [cytosol] + Butanesulfonate [periplasm] + H2O [cytosol] -> ADP [cytosol] + Butanesulfonate [cytosol] + H+ [cytosol] + Phosphate [cytosol]
   Genes: (Y7U_RS04860 and ssuB and ssuC) or (tauA and tauB and Y7U_RS01890)

66. L-ascorbate transport via PEP:Pyr PTS (periplasm)
   L-Ascorbate [periplasm] + Phosphoenolpyruvate [cytosol] -> L-ascorbate-6-phosphate [cytosol] + Pyruvate [cytosol]
   Genes: Y7U_RS12640 and Y7U_RS12645 and Y7U_RS21825 and Y7U_RS21820 and Y7U_RS21815

67. CO2 transporter via diffusion (periplasm)
   CO2 [periplasm] <-> CO2 [cytosol]
   Genes: none (spontaneous)

68. M-diaminopimelic acid ABC transport (periplasm)
   Meso-2,6-Diaminoheptanedioate [periplasm] + ATP [cytosol] + H2O [cytosol] -> Meso-2,6-Diaminoheptanedioate [cytosol] + ADP [cytosol] + H+ [cytosol] + Phosphate [cytosol]

69. Dihydroxyacetone transport via facilitated diffusion (periplasm)
   Dihydroxyacetone [periplasm] <-> Dihydroxyacetone [cytosol]

70. Chitobiose transport via PEP:Pyr PTS (periplasm)
   N,N'-diacetylchitobiose [periplasm] + Phosphoenolpyruvate [cytosol] -> Diacetylchitobiose-6-phosphate [cytosol] + Pyruvate [cytosol]
   Genes: Y7U_RS12645

71. Cytidine transport in via proton symport (periplasm)
   Cytidine [periplasm] + H+ [periplasm] -> Cytidine [cytosol] + H+ [cytosol]
   Genes: Y7U_RS12520 or Y7U_RS15380

72. Cytidine transport in via proton symport (periplasm)
   Cytidine [periplasm] + H+ [periplasm] <-> Cytidine [cytosol] + H+ [cytosol]
   Genes: Y7U_RS12590

73. D-cysteine uptake via ABC system (periplasm)
   ATP [cytosol] + D-Cysteine [periplasm] + H2O [cytosol] -> ADP [cytosol] + D-Cysteine [cytosol] + H+ [cytosol] + Phosphate [cytosol]

74. Deoxyguanosine transport in via proton symport (periplasm)
   Deoxyguanosine [periplasm] + H+ [periplasm] -> Deoxyguanosine [cytosol] + H+ [cytosol]
   Genes: Y7U_RS15380

75. Deoxycytidine transport in via proton symport (periplasm)
   Deoxycytidine [periplasm] + H+ [periplasm] -> Deoxycytidine [cytosol] + H+ [cytosol]
   Genes: Y7U_RS12520 or Y7U_RS15380

76. Deoxyadenosine transport in via proton symport (periplasm)
   Deoxyadenosine [periplasm] + H+ [periplasm] -> Deoxyadenosine [cytosol] + H+ [cytosol]
   Genes: Y7U_RS15380 or Y7U_RS12520

77. Coprogen transport via ABC system (periplasm)
   ATP [cytosol] + Coprogen [periplasm] + H2O [cytosol] -> ADP [cytosol] + Coprogen [cytosol] + H+ [cytosol] + Phosphate [cytosol]
   Genes: Y7U_RS00780 and Y7U_RS00770 and Y7U_RS00775

78. D-alanine transport in via proton symport (periplasm)
   D-Alanine [periplasm] + H+ [periplasm] -> D-Alanine [cytosol] + H+ [cytosol]
   Genes: Y7U_RS21895

79. Crotonobetaine transport via ABC system (periplasm)
   ATP [cytosol] + Crotonobetaine [periplasm] + H2O [cytosol] -> ADP [cytosol] + Crotonobetaine [cytosol] + H+ [cytosol] + Phosphate [cytosol]
   Genes: Y7U_RS13920 and Y7U_RS13925 and proX

80. Cronobetaine outward transport (H+ antiport)
   Crotonobetaine [periplasm] + H+ [periplasm] <-> Crotonobetaine [cytosol] + H+ [cytosol]
   Genes: Y7U_RS21375

81. D-lactate transport via proton symport (periplasm)
   H+ [periplasm] + D-Lactate [periplasm] <-> H+ [cytosol] + D-Lactate [cytosol]
   Genes: Y7U_RS19100 or Y7U_RS15435

82. Carnitine/butyrobetaine antiporter (periplasm)
   L-Carnitine [periplasm] + Gamma-butyrobetaine [cytosol] -> L-Carnitine [cytosol] + Gamma-butyrobetaine [periplasm]
   Genes: Y7U_RS00210

83. L-carnitine outward transport (H+ antiport)
   L-Carnitine [periplasm] + H+ [periplasm] <-> L-Carnitine [cytosol] + H+ [cytosol]
   Genes: Y7U_RS21375

84. L-Cysteinylglycine (Cys-Gly) transport via ABC system (periplasm)
   ATP [cytosol] + Cys Gly [periplasm] + H2O [cytosol] -> ADP [cytosol] + Cys Gly [cytosol] + H+ [cytosol] + Phosphate [cytosol]
   Genes: Y7U_RS19430 and Y7U_RS19440 and Y7U_RS19445 and dppD and dppF

85. L-carnitine transport via ABC system (periplasm)
   ATP [cytosol] + L-Carnitine [periplasm] + H2O [cytosol] -> ADP [cytosol] + L-Carnitine [cytosol] + H+ [cytosol] + Phosphate [cytosol]
   Genes: Y7U_RS13920 and Y7U_RS13925 and proX

86. Cytosine transport in via proton symport (periplasm)
   Cytosine [periplasm] + H+ [periplasm] -> Cytosine [cytosol] + H+ [cytosol]
   Genes: codB

87. 2-dehydro-3-deoxy-D-gluconate transport via proton symport, reversible (periplasm)
   2-Dehydro-3-deoxy-D-gluconate [periplasm] + H+ [periplasm] <-> 2-Dehydro-3-deoxy-D-gluconate [cytosol] + H+ [cytosol]
   Genes: Y7U_RS17490

88. Cyanate transport via proton symport (periplasm)
   Cyanate [periplasm] + H+ [periplasm] -> Cyanate [cytosol] + H+ [cytosol]
   Genes: cynX

89. Dimethyl sulfoxide transport via diffusion (periplasm)
   Dimethyl sulfoxide [periplasm] <-> Dimethyl sulfoxide [cytosol]
   Genes: none (spontaneous)

90. Deoxyinosine transport in via proton symport (periplasm)
   Deoxyinosine [periplasm] + H+ [periplasm] -> Deoxyinosine [cytosol] + H+ [cytosol]
   Genes: Y7U_RS15380

91. Ethanolamine transport in via proton symport
   Ethanolamine [periplasm] + H+ [periplasm] -> Ethanolamine [cytosol] + H+ [cytosol]

92. Ethanol reversible transport via diffusion (periplasm)
   Ethanol [periplasm] <-> Ethanol [cytosol]
   Genes: none (spontaneous)

93. Deoxyuridine transport in via proton symport (periplasm)
   Deoxyuridine [periplasm] + H+ [periplasm] -> Deoxyuridine [cytosol] + H+ [cytosol]
   Genes: Y7U_RS15380 or Y7U_RS12520

94. Ethanesulfonate transport via ABC system (periplasm)
   ATP [cytosol] + Ethanesulfonate [periplasm] + H2O [cytosol] -> ADP [cytosol] + Ethanesulfonate [cytosol] + H+ [cytosol] + Phosphate [cytosol]
   Genes: Y7U_RS04860 and ssuB and ssuC

95. D-serine transport in via proton symport (periplasm)
   H+ [periplasm] + D-Serine [periplasm] -> H+ [cytosol] + D-Serine [cytosol]
   Genes: Y7U_RS21895

96. Fructose-6-phosphate transport via phosphate antiport (periplasm)
   D-Fructose 6-phosphate [periplasm] + 2 Phosphate [cytosol] -> D-Fructose 6-phosphate [cytosol] + 2 Phosphate [periplasm]
   Genes: uhpT

97. Choline transport via ABC system (periplasm)
   ATP [cytosol] + Choline [periplasm] + H2O [cytosol] -> ADP [cytosol] + Choline [cytosol] + H+ [cytosol] + Phosphate [cytosol]
   Genes: Y7U_RS11120 and Y7U_RS11125 and Y7U_RS11130 and Y7U_RS11135

98. Formaldehyde transport via diffusion (periplasm)
   Formaldehyde [periplasm] <-> Formaldehyde [cytosol]
   Genes: none (spontaneous)

99. Choline transport via proton symport (periplasm)
   Choline [periplasm] + H+ [periplasm] -> Choline [cytosol] + H+ [cytosol]
   Genes: Y7U_RS01625 or Y7U_RS09440

100. Fructose transport via PEP:Pyr PTS (f6p generating) (periplasm)
   D-Fructose [periplasm] + Phosphoenolpyruvate [cytosol] -> D-Fructose 6-phosphate [cytosol] + Pyruvate [cytosol]
   Genes: Y7U_RS09525 and Y7U_RS09530 and Y7U_RS09535 and Y7U_RS12640 and Y7U_RS12645

101. D-fructose transport via PEP:Pyr PTS (periplasm)
   D-Fructose [periplasm] + Phosphoenolpyruvate [cytosol] -> D-Fructose 1-phosphate [cytosol] + Pyruvate [cytosol]
   Genes: Y7U_RS11325 and Y7U_RS11335 and Y7U_RS12640 and Y7U_RS12645

102. Enterochelin transport (secretion)
   Enterochelin [cytosol] + H+ [periplasm] -> Enterochelin [periplasm] + H+ [cytosol]
   Genes: Y7U_RS03075

103. Fumarate transport via proton symport (2 H) (periplasm)
   Fumarate [periplasm] + 2 H+ [periplasm] -> Fumarate [cytosol] + 2 H+ [cytosol]
   Genes: Y7U_RS19525

104. Fumarate transport via proton symport (3 H) (periplasm)
   Fumarate [periplasm] + 3 H+ [periplasm] -> Fumarate [cytosol] + 3 H+ [cytosol]
   Genes: Y7U_RS21530 or Y7U_RS21445 or DcuC

105. Fructoselysine transport via proton symport (periplasm)
   Fructoselysine [periplasm] + H+ [periplasm] -> Fructoselysine [cytosol] + H+ [cytosol]
   Genes: frlA

106. D-fructuronate transport via proton symport, reversible (periplasm)
   D-Fructuronate [periplasm] + H+ [periplasm] <-> D-Fructuronate [cytosol] + H+ [cytosol]
   Genes: Y7U_RS22505

107. L-fucose transport via proton symport (periplasm)
   L-Fucose [periplasm] + H+ [periplasm] <-> L-Fucose [cytosol] + H+ [cytosol]
   Genes: Y7U_RS14555

108. D-galactonate transport via proton symport (periplasm)
   D-Galactonate [periplasm] + H+ [periplasm] -> D-Galactonate [cytosol] + H+ [cytosol]
   Genes: Y7U_RS18630

109. D-galactose transport in via proton symport (periplasm)
   D-Galactose [periplasm] + H+ [periplasm] -> D-Galactose [cytosol] + H+ [cytosol]
   Genes: Y7U_RS15270

110. Sn-glycerol-3-phosphoserine transport via ABC system (periplasm)
   ATP [cytosol] + Glycerophosphoserine [periplasm] + H2O [cytosol] -> ADP [cytosol] + Glycerophosphoserine [cytosol] + H+ [cytosol] + Phosphate [cytosol]
   Genes: Y7U_RS19950 and Y7U_RS19945 and ugpC and Y7U_RS19955

111. D-galactarte transport via proton symport, reversible (periplasm)
   D-Galactarate [periplasm] + H+ [periplasm] <-> D-Galactarate [cytosol] + H+ [cytosol]
   Genes: Y7U_RS14490 or Y7U_RS16205

112. D-glucarate transport via proton symport, reversible (periplasm)
   D-Glucarate [periplasm] + H+ [periplasm] <-> D-Glucarate [cytosol] + H+ [cytosol]
   Genes: Y7U_RS16205 or Y7U_RS14490

113. Glucose-6-phosphate transport via phosphate antiport (periplasm)
   D-Glucose 6-phosphate [periplasm] + 2 Phosphate [cytosol] -> D-Glucose 6-phosphate [cytosol] + 2 Phosphate [periplasm]
   Genes: uhpT

114. D-glucosamine transport via PEP:Pyr PTS (periplasm)
   D-Glucosamine [periplasm] + Phosphoenolpyruvate [cytosol] -> D-Glucosamine 6-phosphate [cytosol] + Pyruvate [cytosol]
   Genes: Y7U_RS09525 and Y7U_RS09530 and Y7U_RS09535 and Y7U_RS12640 and Y7U_RS12645

115. D-Glucosamine 6-phosphate transport via phosphate antiport (periplasm)
   D-Glucosamine 6-phosphate [periplasm] + 2 Phosphate [cytosol] -> D-Glucosamine 6-phosphate [cytosol] + 2 Phosphate [periplasm]
   Genes: uhpT

116. D-glucuronate transport via proton symport, reversible (periplasm)
   D-Glucuronate [periplasm] + H+ [periplasm] <-> D-Glucuronate [cytosol] + H+ [cytosol]
   Genes: Y7U_RS17490 or Y7U_RS16050

117. D-glucose transport via ABC system (periplasm), EC 3.6.3.17
   ATP [cytosol] + D-Glucose [periplasm] + H2O [cytosol] -> ADP [cytosol] + D-Glucose [cytosol] + H+ [cytosol] + Phosphate [cytosol]
   Genes: Y7U_RS11225 and Y7U_RS11230 and mglC

118. Sn-glycerol-3-phosphocholine transport via ABC system (periplasm)
   ATP [cytosol] + Sn-Glycero-3-phosphocholine [periplasm] + H2O [cytosol] -> ADP [cytosol] + Sn-Glycero-3-phosphocholine [cytosol] + H+ [cytosol] + Phosphate [cytosol]
   Genes: Y7U_RS19950 and Y7U_RS19945 and ugpC and Y7U_RS19955

119. Sn-glycerol-3-phosphoethanolamine transport via ABC system (periplasm)
   ATP [cytosol] + Sn-Glycero-3-phosphoethanolamine [periplasm] + H2O [cytosol] -> ADP [cytosol] + Sn-Glycero-3-phosphoethanolamine [cytosol] + H+ [cytosol] + Phosphate [cytosol]
   Genes: Y7U_RS19950 and Y7U_RS19945 and ugpC and Y7U_RS19955

120. Sn-glycerol-3-phosphoglycerol transport via ABC system (periplasm)
   ATP [cytosol] + Glycerophosphoglycerol [periplasm] + H2O [cytosol] -> ADP [cytosol] + Glycerophosphoglycerol [cytosol] + H+ [cytosol] + Phosphate [cytosol]
   Genes: Y7U_RS19950 and Y7U_RS19945 and ugpC and Y7U_RS19955

121. D-glucose transport in via proton symport (periplasm)
   D-Glucose [periplasm] + H+ [periplasm] -> D-Glucose [cytosol] + H+ [cytosol]
   Genes: Y7U_RS15270

122. Sn-glycerol-3-phosphoethanolamine transport via ABC system (periplasm)
   ATP [cytosol] + Sn-Glycero-3-phospho-1-inositol [periplasm] + H2O [cytosol] -> ADP [cytosol] + Sn-Glycero-3-phospho-1-inositol [cytosol] + H+ [cytosol] + Phosphate [cytosol]
   Genes: Y7U_RS19950 and Y7U_RS19945 and ugpC and Y7U_RS19955

123. L-galactonate transport via proton symport (periplasm)
   L-Galactonate [periplasm] + H+ [periplasm] -> L-Galactonate [cytosol] + H+ [cytosol]
   Genes: Y7U_RS22700

124. D-gluconate transport via proton symport, reversible (periplasm)
   D-Gluconate [periplasm] + H+ [periplasm] <-> D-Gluconate [cytosol] + H+ [cytosol]
   Genes: Y7U_RS22505 or Y7U_RS20025 or Y7U_RS20120 or Y7U_RS22170

125. Galactitol transport via PEP:Pyr PTS (periplasm)
   Galactitol [periplasm] + Phosphoenolpyruvate [cytosol] -> Galactitol 1-phosphate [cytosol] + Pyruvate [cytosol]
   Genes: GatA and Y7U_RS10925 and Y7U_RS10920 and Y7U_RS12640 and Y7U_RS12645

126. D-galacturonate transport via proton symport, reversible (periplasm)
   D-Galacturonate [periplasm] + H+ [periplasm] <-> D-Galacturonate [cytosol] + H+ [cytosol]
   Genes: Y7U_RS16050

127. D-galactose transport via ABC system (periplasm), EC 3.6.3.17
   ATP [cytosol] + D-Galactose [periplasm] + H2O [cytosol] -> ADP [cytosol] + D-Galactose [cytosol] + H+ [cytosol] + Phosphate [cytosol]
   Genes: (Y7U_RS11225 and Y7U_RS11230 and mglC) or (Y7U_RS22005 and Y7U_RS21990 and Y7U_RS21995 and Y7U_RS22000)

128. D-glucose transport via PEP:Pyr PTS (periplasm)
   D-Glucose [periplasm] + Phosphoenolpyruvate [cytosol] -> D-Glucose 6-phosphate [cytosol] + Pyruvate [cytosol]
   Genes: (Y7U_RS12650 and Y7U_RS08495 and Y7U_RS12640 and Y7U_RS12645) or (Y7U_RS12650 and Y7U_RS05745 and Y7U_RS12640 and Y7U_RS12645) or (Y7U_RS09525 and Y7U_RS09530 and Y7U_RS09535 and Y7U_RS12640 and Y7U_RS12645)

129. Glycine transport in via proton symport (periplasm)
   Glycine [periplasm] + H+ [periplasm] <-> Glycine [cytosol] + H+ [cytosol]

130. Glycolate transport via sodium symport (periplasm)
   Glycolate [periplasm] + Sodium [periplasm] -> Glycolate [cytosol] + Sodium [cytosol]
   Genes: actP

131. Glycolate transport via proton symport, reversible (periplasm)
   Glycolate [periplasm] + H+ [periplasm] <-> Glycolate [cytosol] + H+ [cytosol]
   Genes: Y7U_RS19100 or Y7U_RS15435

132. L-glutamine transport via ABC system (periplasm), EC 3.6.3.21
   ATP [cytosol] + L-Glutamine [periplasm] + H2O [cytosol] -> ADP [cytosol] + L-Glutamine [cytosol] + H+ [cytosol] + Phosphate [cytosol]
   Genes: glnH and glnP and glnQ

133. Sn-Glycerol 2-phosphate transport via ABC system (periplasm)
   ATP [cytosol] + Glycerol 2-phosphate [periplasm] + H2O [cytosol] -> ADP [cytosol] + Glycerol 2-phosphate [cytosol] + H+ [cytosol] + Phosphate [cytosol]
   Genes: Y7U_RS19950 and Y7U_RS19945 and ugpC and Y7U_RS19955

134. Glycine transport in via sodium symport (periplasm)
   Glycine [periplasm] + Sodium [periplasm] -> Glycine [cytosol] + Sodium [cytosol]
   Genes: Y7U_RS00040

135. Glycine betaine transport via ABC system (periplasm)
   ATP [cytosol] + Glycine betaine [periplasm] + H2O [cytosol] -> ADP [cytosol] + Glycine betaine [cytosol] + H+ [cytosol] + Phosphate [cytosol]
   Genes: Y7U_RS11120 and Y7U_RS11125 and Y7U_RS11130 and Y7U_RS11135

136. L-glutamate transport via ABC system (periplasm), EC 3.6.3.21
   ATP [cytosol] + L-Glutamate [periplasm] + H2O [cytosol] -> ADP [cytosol] + L-Glutamate [cytosol] + H+ [cytosol] + Phosphate [cytosol]
   Genes: Y7U_RS03410 and Y7U_RS03405 and Y7U_RS03400 and artP

137. 4-aminobutyrate/glutamate antiport (periplasm)
   4-Aminobutanoate [cytosol] + L-Glutamate [periplasm] <-> 4-Aminobutanoate [periplasm] + L-Glutamate [cytosol]
   Genes: Y7U_RS07835

138. 4-aminobutyrate transport in via proton symport (periplasm)
   4-Aminobutanoate [periplasm] + H+ [periplasm] -> 4-Aminobutanoate [cytosol] + H+ [cytosol]
   Genes: Y7U_RS13850

139. L-glutamate transport via proton symport, reversible (periplasm)
   L-Glutamate [periplasm] + H+ [periplasm] <-> L-Glutamate [cytosol] + H+ [cytosol]
   Genes: Y7U_RS21195

140. D-glycerate transport via proton symport, reversible (periplasm)
   (R)-Glycerate [periplasm] + H+ [periplasm] <-> (R)-Glycerate [cytosol] + H+ [cytosol]
   Genes: Y7U_RS14490 or Y7U_RS16205

141. Guanine transport via diffusion (periplasm)
   Guanine [periplasm] <-> Guanine [cytosol]

142. Glycine transport in via proton symport (periplasm)
   Glycine [periplasm] + H+ [periplasm] -> Glycine [cytosol] + H+ [cytosol]
   Genes: Y7U_RS21895 or Y7U_RS09440

143. Glycine betaine transport via proton symport (periplasm)
   Glycine betaine [periplasm] + H+ [periplasm] -> Glycine betaine [cytosol] + H+ [cytosol]
   Genes: Y7U_RS09440 or Y7U_RS21375

144. Glyceraldehyde facilitated diffusion (periplasm)
   D-Glyceraldehyde [periplasm] <-> D-Glyceraldehyde [cytosol]
   Genes: Y7U_RS17405

145. Hypoxanthine transport (periplasm)
   Hypoxanthine [periplasm] <-> Hypoxanthine [cytosol]

146. L-histidine reversible transport via proton symport (periplasm)
   H+ [periplasm] + L-Histidine [periplasm] <-> H+ [cytosol] + L-Histidine [cytosol]
   Genes: Y7U_RS00570

147. Glycerol transport via channel (periplasm)
   Glycerol [cytosol] <-> Glycerol [periplasm]
   Genes: Y7U_RS17405 (can also be spontaneous)

148. Sn-Glycerol 3-phosphate transport via ABC system (periplasm), EC 3.6.3.20
   ATP [cytosol] + Glycerol 3-phosphate [periplasm] + H2O [cytosol] -> ADP [cytosol] + Glycerol 3-phosphate [cytosol] + H+ [cytosol] + Phosphate [cytosol]
   Genes: Y7U_RS19950 and Y7U_RS19945 and ugpC and Y7U_RS19955

149. L-idonate transport via proton symport, reversible (periplasm), EC 3.6.3
   H+ [periplasm] + L-Idonate [periplasm] <-> H+ [cytosol] + L-Idonate [cytosol]
   Genes: Y7U_RS22170

150. Na+/glutamate symport (periplasm)
   L-Glutamate [periplasm] + Sodium [periplasm] -> L-Glutamate [cytosol] + Sodium [cytosol]
   Genes: Y7U_RS18850

151. Glycerol-3-phosphate : phosphate antiporter (periplasm)
   Glycerol 3-phosphate [periplasm] + Phosphate [cytosol] -> Glycerol 3-phosphate [cytosol] + Phosphate [periplasm]
   Genes: glpT

152. L-isoleucine transport via ABC system (periplasm)
   ATP [cytosol] + H2O [cytosol] + L-Isoleucine [periplasm] -> ADP [cytosol] + H+ [cytosol] + L-Isoleucine [cytosol] + Phosphate [cytosol]
   Genes: livF and livG and Y7U_RS19920 and Y7U_RS19900 and livM

153. L-isoleucine reversible transport via proton symport (periplasm)
   H+ [periplasm] + L-Isoleucine [periplasm] <-> H+ [cytosol] + L-Isoleucine [cytosol]
   Genes: Y7U_RS02065

154. 3-(3-hydroxyphenyl)propionate transport via proton symport, reversible (periplasm)
   3-(3-hydroxy-phenyl)propionate [periplasm] + H+ [periplasm] <-> 3-(3-hydroxy-phenyl)propionate [cytosol] + H+ [cytosol]
   Genes: Y7U_RS01820

155. L-histidine transport via ABC system (periplasm), EC 3.6.3.21
   ATP [cytosol] + H2O [cytosol] + L-Histidine [periplasm] -> ADP [cytosol] + H+ [cytosol] + L-Histidine [cytosol] + Phosphate [cytosol]
   Genes: Y7U_RS12095 and Y7U_RS12085 and Y7U_RS12080 and Y7U_RS12090

156. H2s transport (periplasm)
   Hydrogen sulfide [cytosol] -> Hydrogen sulfide [periplasm]
   Genes: none (spontaneous)

157. L-homoserineserine efflux via proton symport
   H+ [periplasm] + L-Homoserine [cytosol] -> H+ [cytosol] + L-Homoserine [periplasm]
   Genes: Y7U_RS04230 or rhtB

158. Hydrogen transport diffusion (periplasm)
   Hydrogen [periplasm] <-> Hydrogen [cytosol]
   Genes: none (spontaneous)

159. Inosine transport in via proton symport (periplasm)
   H+ [periplasm] + Inosine [periplasm] -> H+ [cytosol] + Inosine [cytosol]
   Genes: Y7U_RS15380

160. Inosine transport in via proton symport (periplasm)
   H+ [periplasm] + Inosine [periplasm] <-> H+ [cytosol] + Inosine [cytosol]
   Genes: Y7U_RS12590

161. Hexanoate transport via proton symport, reversible (periplasm)
   H+ [periplasm] + Hexanoate (n-C6:0) [periplasm] <-> H+ [cytosol] + Hexanoate (n-C6:0) [cytosol]
   Genes: Y7U_RS11640

162. Isethionate transport via ABC system (periplasm)
   ATP [cytosol] + H2O [cytosol] + Isethionic acid [periplasm] -> ADP [cytosol] + H+ [cytosol] + Isethionic acid [cytosol] + Phosphate [cytosol]
   Genes: (tauA and tauB and Y7U_RS01890) or (Y7U_RS04860 and ssuB and ssuC)

163. Guanine transport in via proton symport (periplasm)
   Guanine [periplasm] + H+ [periplasm] -> Guanine [cytosol] + H+ [cytosol]
   Genes: Y7U_RS18845

164. KDO(2)-lipid IV A transport via ABC system (periplasm)
   ATP [cytosol] + H2O [cytosol] + KDO(2)-lipid IV(A) [cytosol] -> ADP [cytosol] + H+ [cytosol] + KDO(2)-lipid IV(A) [periplasm] + Phosphate [cytosol]
   Genes: Y7U_RS04745

165. Guanosine transport in via proton symport (periplasm)
   Guanosine [periplasm] + H+ [periplasm] -> Guanosine [cytosol] + H+ [cytosol]
   Genes: Y7U_RS15380

166. Lipoate transport via proton symport (periplasm)
   H+ [periplasm] + Lipoate [periplasm] -> H+ [cytosol] + Lipoate [cytosol]

167. L-lactate reversible transport via proton symport (periplasm)
   H+ [periplasm] + L-Lactate [periplasm] <-> H+ [cytosol] + L-Lactate [cytosol]
   Genes: Y7U_RS19100 or Y7U_RS15435

168. L-leucine reversible transport via proton symport (periplasm)
   H+ [periplasm] + L-Leucine [periplasm] <-> H+ [cytosol] + L-Leucine [cytosol]
   Genes: Y7U_RS02065

169. Na+/myo-inositol symporter (periplasm)
   Myo-Inositol [periplasm] + Sodium [periplasm] -> Myo-Inositol [cytosol] + Sodium [cytosol]
   Genes: Y7U_RS18690

170. Maltohexaose transport via ABC system (periplasm)
   ATP [cytosol] + H2O [cytosol] + Maltohexaose [periplasm] -> ADP [cytosol] + H+ [cytosol] + Maltohexaose [cytosol] + Phosphate [cytosol]
   Genes: malE and malF and malG and Y7U_RS20975

171. Methanol reversible transport via diffusion (periplasm)
   Methanol [periplasm] <-> Methanol [cytosol]
   Genes: none (spontaneous)

172. Maltopentaose transport via ABC system (periplasm)
   ATP [cytosol] + H2O [cytosol] + Maltopentaose [periplasm] -> ADP [cytosol] + H+ [cytosol] + Maltopentaose [cytosol] + Phosphate [cytosol]
   Genes: malE and malF and malG and Y7U_RS20975

173. Maltotriose transport via ABC system (periplasm), EC 3.6.3
   ATP [cytosol] + H2O [cytosol] + Maltotriose [periplasm] -> ADP [cytosol] + H+ [cytosol] + Maltotriose [cytosol] + Phosphate [cytosol]
   Genes: malE and malF and malG and Y7U_RS20975

174. Maltotetraose transport via ABC system (periplasm), EC 3.6.3
   ATP [cytosol] + H2O [cytosol] + Maltotetraose [periplasm] -> ADP [cytosol] + H+ [cytosol] + Maltotetraose [cytosol] + Phosphate [cytosol]
   Genes: malE and malF and malG and Y7U_RS20975